A KEGG ortholog group

[Functional classification]
* KEGG Orthology (KO) > Not Included in Pathway or Brite > Unclassified: metabolism > Enzymes with EC numbers
* Enzymes > 7. Translocases > 7.2  Catalysing the translocation of inorganic cations > 7.2.1  Linked to oxidoreductase reactions > 7.2.1.1  NADH:ubiquinone reductase (Na+-transporting)

Name of this ortholog: Na+-transporting NADH:ubiquinone oxidoreductase subunit F
KEGG ortholog K00351
Symbol: nqrF
EC: 7.2.1.1

[Genes in model organisms]
* Pseudomonas aeruginosa PAO1: nqrF

[Cross-references]
* COG: COG2871
* GO: 0008137
* TC: 3.D.5.1

[References]
* Nakayama Y et al. Identification of six subunits constituting Na+-translocating NADH-quinone reductase from the marine Vibrio alginolyticus. FEBS Lett 422:240-2 (1998) PMID:9490015
